SynGO synapse annotation of Hnrnpa2b1
Organism: Rattus norvegicus
Type: Gene Ontology causal activity model
Rationale: Results: -Literal: "Western blots showed that, unlike classical synaptic markers such as SynGAP and Homer1, these hnRNPs were present but not enriched in PSD fractions (Fig. 5A). West- ern blots for postsynaptic (PSD95) and presynaptic (SV2) mark- ers confirmed that we had isolated an enriched PSD fraction (Fig. 5A). To confirm our SILAC results, we performed Western blots for several proteins in PSD fractions isolated from cultured cor- tical neurons stimulated with cLTP BDNF or inhibited with TTX (Fig. 5B). These immunoblots confirmed the SILAC pre- dicted results (Fig. 5B, arrows), showing that hnRNPs M, D, G, and A2/B1 accumulated in PSDs after cLTP BDNF treatment, while SynGAP and homer1 were decreased at PSDs in response to this stimulation (Fig. 5 B, C). No changes in abundance were de- tected for PSD95 or FMRP (FMRP was barely detectable in the PSD fraction; Fig. 5B,C). Using immunocytochemical analysis, we found that hnRNPs G, M, D, and A2/B1 were present in the nucleus (data not shown), as well as in neuronal dendrites and dendritic spines where they colocalized with PSD95 (Fig. 5D). Moreover, using image quantitation, we found that cLTP BDNF resulted in an increase in the colocalization of hnRNPs M, A2/B1, G, and D with PSD-95, which further confirmed our bio- chemical analysis and SILAC results (Fig. 5E).". Experimental description: Methods section: Cell cultures, neuronal stimulation. -Literal: "rats were euthanised using CO2 in compliance with..."

Annotated activities:
1. activity of Hnrnpa2b1 [cell fractionation, cell-based assay, immunodetection assay, mass spectrometry, qualitative western immunoblotting, wide-field fluorescence microscopy: PMID 22238095]
   occurs in: postsynaptic density (part of glutamatergic synapse (part of hippocampal formation)) [PMID 22238095]

Gene products: Hnrnpa2b1